EC 1.14.99.20: phylloquinone monooxygenase (2,3-epoxidizing)

Reaction catalysed:
- phylloquinone + AH2 + O2 = 2,3-epoxyphylloquinone + A + H2O
Other names: phylloquinone epoxidase
Class: Oxidoreductases (EC 1.-.-.-) > Acting on paired donors, with incorporation or reduction of molecular oxygen. The oxygen incorporated need not be derived from O2 (EC 1.14.-.-) > Miscellaneous (EC 1.14.99.-)
Rhea reactions: phylloquinone + AH2 + O2 = 2,3-epoxyphylloquinone + A + H2O (RHEA:16745)
